Primosomal protein 1 (dnaT, b4362, UniProt P0A8J2)

Organism: Escherichia coli K-12 MG1655
General function: pre-replicative complex assembly involved in nuclear cell cycle DNA replication
Specific function: This protein is required for primosome-dependent normal DNA replication; it is also involved in inducing stable DNA replication during SOS response. It forms, in concert with DnaB protein and other prepriming proteins DnaC, N, N', N'' a prepriming protein complex on the specific site of the template DNA recognized by protein N'.

Gene Ontology:
Function: DNA replication, synthesis of RNA primer; DNA-dependent DNA replication; identical protein binding; pre-replicative complex assembly involved in nuclear cell cycle DNA replication; primosome complex